A drug

[Properties]
- Formula: C20H36N2O3S
- Exact mass: 384.2447
- Mol weight: 384.58

[Efficacy]
- Antiarrhythmic, Potassium channel blocker

[Targets]
- KCNH2

[Class]
- Cardiovascular agent
- DG01653  Antiarrhythmics
- DG01648  Class III antiarrhythmic agent

This drug is Ibutilide (INN).
KEGG drug D08060

[Classification]
- Anatomical Therapeutic Chemical (ATC) classification > C CARDIOVASCULAR SYSTEM > C01 CARDIAC THERAPY > C01B ANTIARRHYTHMICS, CLASS I AND III > C01BD Antiarrhythmics, class III > C01BD05 Ibutilide
- Drug groups > Cardiovascular agent > DG01653  Antiarrhythmics > DG01648  Class III antiarrhythmic agent > DG00205  Ibutilide
- Target-based classification of drugs > Ion channels > Voltage-gated ion channels > Potassium channels > KCNH2

[Comment]
- Sematilide derivative
- Same as: C07753
- ATC code: C01BD05
- Chemical structure group: DG00205
- Product (DG00205): D00648<US>

[Cross-references]
- CAS: 122647-31-8
- PubChem: 96024752
- LigandBox: D08060
- NIKKAJI: J362.100F
